Pathway figure: Mechanism of collagen gene regulation by scleraxis
Paper: Common threads in cardiac fibrosis, infarct scar formation, and wound healing. Michael P Czubryt. Fibrogenesis Tissue Repair. 2012;5:19-19. PMC3534582, F2
Automatic matches of the figure's words to Homo sapiens gene names (unchecked): SMAD6, SMAD5, SMAD4, SMAD7, TGFB1, SMAD1, TGFB3, SMAD9, RPS4X, SMAD2, TGFB2, SMAD3

Caption: Mechanism of collagen gene regulation by scleraxis. Scleraxis expression is increased in response to transforming growth factor (TGF)-β via the canonical Smad signaling pathway [,]. Collagen synthesis is upregulated by scleraxis and/or by Smads (for example, Smad3), either independently or synergistically via direct interaction with the collagen gene promoter []. It is unclear whether other mechanisms may upregulate scleraxis expression independently of TGF-β (dashed line). These mechanisms may act as a regulatory ‘cassette’, governing cardiac infarct scar formation [], cardiac fibrosis (and potentially fibrosis in other tissues as well) [,], tendon formation [,], and possibly keloid formation [] and wound healing []. Therapeutic attenuation of scleraxis expression or activity may provide a means to alter one or more of these processes.
